Organism: Homo sapiens

Receptors in cell-cell communication lists:
MVK (Mevalonate kinase): listed by MEBOCOST; metabolite enzyme

Ligand: Dimethylallylpyrophosphate